A mathematical model

Component COMPUTE_CONCENTRATION_AND_VOLTAGE_DERIVATIVES
  values: Faraday = 96.5 coulomb per millimole, Temp = 310 kelvin, Rgas = 8.315 joule per mole kelvin, Acap = 0.0001534 cm2, Vmyo = 2.584e-05 uL, VJSR = 1.6e-07 uL, VNSR = 2.1e-06 uL, VSS = 1.2e-09 uL, Nai = 9.7983 mM, Ki = 125.559 mM, Cai = 8.60119e-05 mM, CaSS = 0.000142022 mM, CaJSR = 0.285224 mM, CaNSR = 0.285529 mM, V = -90.6576 mV, Ko = 4 mM, Nao = 138 mM, Cao = 2 mM
  RT_over_F = Rgas * Temp / Faraday
  C = Acap * 0.001
  a1 = C / (Vmyo * Faraday)
  a2 = C / (2 * VSS * Faraday)
  d(Nai)/dtime = (-(INa + INab + 3 * (INaCa + INaK) + IKv14_Na)) * a1
  d(Ki)/dtime = (-(IKr + IKs + IK1 + ICaK + i_Stim - 2 * INaK + IKv43 + IKv14_K)) * a1
  d(Cai)/dtime = beta_i * (Jxfer - Jup - Jtrpn - (ICab - 2 * INaCa + IpCa) * 0.5 * a1)
  d(CaSS)/dtime = beta_SS * (Jrel * VJSR / VSS - Jxfer * Vmyo / VSS - ICa * a2)
  d(CaJSR)/dtime = beta_JSR * (Jtr - Jrel)
  d(CaNSR)/dtime = Jup * Vmyo / VNSR - Jtr * VJSR / VNSR
  i_tot = INa + ICa + ICaK + IKr + IKs + IK1 + INaCa + INaK + Ito1 + IpCa + ICab + INab + i_Stim
  d(V)/dtime = -i_tot
Component I_stimulus
  values: stim_period = 1000 ms, stim_duration = 3 ms, stim_amplitude = -15 uA per uF, stim_offset = 0 ms
  past = floor(time / stim_period) * stim_period
  i_Stim = {stim_amplitude if time - past >= stim_offset and time - past <= stim_offset + stim_duration; otherwise 0}
Component COMPUTE_INTRACELLULAR_CALCIUM_FLUXES
  values: Kfb = 0.000168 mM, Nfb = 1.2, Krb = 3.29 mM, Nrb = 1, KSR = 1.2 mM, vmaxf = 7.48e-05 per ms, vmaxr = 0.000318 per ms, v1 = 1.8 per ms, tautr = 0.5747 ms, tauxfer = 26.7 ms
  fb = (Cai / Kfb)^Nfb
  rb = (CaNSR / Krb)^Nrb
  Jup = KSR * (vmaxf * fb - vmaxr * rb) / (1 + fb + rb)
  Jrel = v1 * (O1_RyR + O2_RyR) * (CaJSR - CaSS)
  Jtr = (CaNSR - CaJSR) / tautr
  Jxfer = (CaSS - Cai) / tauxfer
Component COMPUTE_Jtrpn_and_BUFFER_SCALE_FACTORS
  values: LTRPNtot = 0.07 mM, HTRPNtot = 0.14 mM, khtrpn_plus = 20 per mM per ms, khtrpn_minus = 6.6e-05 per ms, kltrpn_plus = 40 per mM per ms, kltrpn_minus = 0.04 per ms, CMDNtot = 0.05 mM, CSQNtot = 15 mM, EGTAtot = 0 mM, KmCMDN = 0.00238 mM, KmCSQN = 0.8 mM, KmEGTA = 0.00015 mM, LTRPNCa = 0.0804658, HTRPNCa = 0.977215
  dLTRPNCa = kltrpn_plus * Cai * (1 - LTRPNCa) - kltrpn_minus * LTRPNCa
  dHTRPNCa = khtrpn_plus * Cai * (1 - HTRPNCa) - khtrpn_minus * HTRPNCa
  d(LTRPNCa)/dtime = dLTRPNCa
  d(HTRPNCa)/dtime = dHTRPNCa
  Jtrpn = LTRPNtot * dLTRPNCa + HTRPNtot * dHTRPNCa
  beta_SS = 1 / (1 + CMDNtot * KmCMDN / (CaSS + KmCMDN)^2 + EGTAtot * KmEGTA / (CaSS + KmEGTA)^2)
  beta_JSR = 1 / (1 + CSQNtot * KmCSQN / (CaJSR + KmCSQN)^2)
  beta_i = 1 / (1 + CMDNtot * KmCMDN / (Cai + KmCMDN)^2 + EGTAtot * KmEGTA / (Cai + KmEGTA)^2)
Component COMPUTE_DERIVATIVES_OF_RyR_RECEPTOR_STATES
  values: kaplus = 0.01215 per uM4 per ms, kaminus = 0.576 per ms, kbplus = 0.00405 per uM3 per ms, kbminus = 1.93 per ms, kcplus = 0.1 per ms, kcminus = 0.0008 per ms, ncoop = 4, mcoop = 3, C1_RyR = 0.444804, O2_RyR = 3.97392e-09, C2_RyR = 0.554536, O1_RyR = 0.000660178
  dC1_RyR = (-kaplus) * (CaSS * 1000)^ncoop * C1_RyR + kaminus * O1_RyR
  dO2_RyR = kbplus * (CaSS * 1000)^mcoop * O1_RyR - kbminus * O2_RyR
  dC2_RyR = kcplus * O1_RyR - kcminus * C2_RyR
  dO1_RyR = -(dC1_RyR + dO2_RyR + dC2_RyR)
  d(C1_RyR)/dtime = dC1_RyR
  d(O2_RyR)/dtime = dO2_RyR
  d(C2_RyR)/dtime = dC2_RyR
  d(O1_RyR)/dtime = dO1_RyR
Component COMPUTE_DERIVATIVES_OF_LTYPE_CHANNEL_STATES
  values: fL = 0.3 per ms, gL = 4 per ms, bL = 2, aL = 2, C0 = 0.862193, C1 = 0.011414, C2 = 5.66633e-05, C3 = 1.25021e-07, C4 = 1.03443e-10, CCa0 = 0.119855, CCa1 = 0.00634679, CCa2 = 0.000126033, CCa3 = 1.11232e-06, CCa4 = 3.68132e-09, Open = 7.75798e-12, yCa = 0.999716
  alpha = 4 * 1.2 * 0.416 * exp(0.012 * (V - 35))
  beta = 4 * 0.45 * 0.049 * exp((-0.065) * (V - 22))
  alpha_prime = aL * alpha
  beta_prime = beta / bL
  gamma = 0.6 * 0.09233 * CaSS
  omega = 0.25 * 0.01
  C0_to_C1 = 4 * alpha
  C1_to_C2 = 3 * alpha
  C2_to_C3 = 2 * alpha
  C3_to_C4 = alpha
  CCa0_to_CCa1 = 4 * alpha_prime
  CCa1_to_CCa2 = 3 * alpha_prime
  CCa2_to_CCa3 = 2 * alpha_prime
  CCa3_to_CCa4 = alpha_prime
  C1_to_C0 = beta
  C2_to_C1 = 2 * beta
  C3_to_C2 = 3 * beta
  C4_to_C3 = 4 * beta
  CCa1_to_CCa0 = beta_prime
  CCa2_to_CCa1 = 2 * beta_prime
  CCa3_to_CCa2 = 3 * beta_prime
  CCa4_to_CCa3 = 4 * beta_prime
  C0_to_CCa0 = gamma
  C1_to_CCa1 = aL * C0_to_CCa0
  C2_to_CCa2 = aL * C1_to_CCa1
  C3_to_CCa3 = aL * C2_to_CCa2
  C4_to_CCa4 = aL * C3_to_CCa3
  CCa0_to_C0 = omega
  CCa1_to_C1 = CCa0_to_C0 / bL
  CCa2_to_C2 = CCa1_to_C1 / bL
  CCa3_to_C3 = CCa2_to_C2 / bL
  CCa4_to_C4 = CCa3_to_C3 / bL
  a1_C0 = (C0_to_C1 + C0_to_CCa0) * C0
  a2_C0 = C1_to_C0 * C1 + CCa0_to_C0 * CCa0
  d(C0)/dtime = a2_C0 - a1_C0
  a1_C1 = (C1_to_C0 + C1_to_C2 + C1_to_CCa1) * C1
  a2_C1 = C0_to_C1 * C0 + C2_to_C1 * C2 + CCa1_to_C1 * CCa1
  d(C1)/dtime = a2_C1 - a1_C1
  a1_C2 = (C2_to_C1 + C2_to_C3 + C2_to_CCa2) * C2
  a2_C2 = C1_to_C2 * C1 + C3_to_C2 * C3 + CCa2_to_C2 * CCa2
  d(C2)/dtime = a2_C2 - a1_C2
  a1_C3 = (C3_to_C2 + C3_to_C4 + C3_to_CCa3) * C3
  a2_C3 = C2_to_C3 * C2 + C4_to_C3 * C4 + CCa3_to_C3 * CCa3
  d(C3)/dtime = a2_C3 - a1_C3
  a1_C4 = (C4_to_C3 + fL + C4_to_CCa4) * C4
  a2_C4 = C3_to_C4 * C3 + gL * Open + CCa4_to_C4 * CCa4
  d(C4)/dtime = a2_C4 - a1_C4
  d(Open)/dtime = fL * C4 - gL * Open
  a1_Ca0 = (CCa0_to_CCa1 + CCa0_to_C0) * CCa0
  a2_Ca0 = CCa1_to_CCa0 * CCa1 + C0_to_CCa0 * C0
  d(CCa0)/dtime = a2_Ca0 - a1_Ca0
  a1_Ca1 = (CCa1_to_CCa0 + CCa1_to_CCa2 + CCa1_to_C1) * CCa1
  a2_Ca1 = CCa0_to_CCa1 * CCa0 + CCa2_to_CCa1 * CCa2 + C1_to_CCa1 * C1
  d(CCa1)/dtime = a2_Ca1 - a1_Ca1
  a1_Ca2 = (CCa2_to_CCa1 + CCa2_to_CCa3 + CCa2_to_C2) * CCa2
  a2_Ca2 = CCa1_to_CCa2 * CCa1 + CCa3_to_CCa2 * CCa3 + C2_to_CCa2 * C2
  d(CCa2)/dtime = a2_Ca2 - a1_Ca2
  a1_Ca3 = (CCa3_to_CCa2 + CCa3_to_CCa4 + CCa3_to_C3) * CCa3
  a2_Ca3 = CCa2_to_CCa3 * CCa2 + CCa4_to_CCa3 * CCa4 + C3_to_CCa3 * C3
  d(CCa3)/dtime = a2_Ca3 - a1_Ca3
  a1_Ca4 = (CCa4_to_CCa3 + CCa4_to_C4) * CCa4
  a2_Ca4 = CCa3_to_CCa4 * CCa3 + C4_to_CCa4 * C4
  d(CCa4)/dtime = a2_Ca4 - a1_Ca4
  a1_Cainf = 0.82
  yCa_inf = a1_Cainf / (1 + exp((V + 28.5) / 7.8)) + 1 - a1_Cainf
  tau_yCa = 1 / (0.00336336 / (0.5 + exp(V / (-5.539))) + 0.00779047 * exp(V / (-49.5104)))
  d(yCa)/dtime = (yCa_inf - yCa) / tau_yCa
Component COMPUTE_DERIVATIVES_OF_Kv4_3_CHANNEL_STATES
  values: C0Kv43 = 0.951372, C1Kv43 = 0.0266829, C2Kv43 = 0.000280638, C3Kv43 = 1.31184e-06, OKv43 = 2.29956e-09, CI0Kv43 = 0.0151303, CI1Kv43 = 0.00544296, CI2Kv43 = 0.000991837, CI3Kv43 = 9.51439e-05, OIKv43 = 2.74268e-06, alphaa0Kv43 = 0.543708 per ms, aaKv43 = 0.028983 per mV, betaa0Kv43 = 0.080185 per ms, baKv43 = 0.0468437 per mV, alphai0Kv43 = 0.0498424 per ms, aiKv43 = 0.000373016 per mV, betai0Kv43 = 0.000819482 per ms, biKv43 = 5.374e-08 per mV, f1Kv43 = 1.8936, f2Kv43 = 14.2246, f3Kv43 = 158.574, f4Kv43 = 142.937, b1Kv43 = 6.77348, b2Kv43 = 15.6213, b3Kv43 = 28.7533, b4Kv43 = 524.576
  alpha_act43 = alphaa0Kv43 * exp(aaKv43 * V)
  beta_act43 = betaa0Kv43 * exp((-baKv43) * V)
  alpha_inact43 = alphai0Kv43 * exp((-aiKv43) * V)
  beta_inact43 = betai0Kv43 * exp(biKv43 * V)
  C0Kv43_to_C1Kv43 = 4 * alpha_act43
  C1Kv43_to_C2Kv43 = 3 * alpha_act43
  C2Kv43_to_C3Kv43 = 2 * alpha_act43
  C3Kv43_to_OKv43 = alpha_act43
  CI0Kv43_to_CI1Kv43 = 4 * b1Kv43 * alpha_act43
  CI1Kv43_to_CI2Kv43 = 3 * b2Kv43 * alpha_act43 / b1Kv43
  CI2Kv43_to_CI3Kv43 = 2 * b3Kv43 * alpha_act43 / b2Kv43
  CI3Kv43_to_OIKv43 = b4Kv43 * alpha_act43 / b3Kv43
  C1Kv43_to_C0Kv43 = beta_act43
  C2Kv43_to_C1Kv43 = 2 * beta_act43
  C3Kv43_to_C2Kv43 = 3 * beta_act43
  OKv43_to_C3Kv43 = 4 * beta_act43
  CI1Kv43_to_CI0Kv43 = beta_act43 / f1Kv43
  CI2Kv43_to_CI1Kv43 = 2 * f1Kv43 * beta_act43 / f2Kv43
  CI3Kv43_to_CI2Kv43 = 3 * f2Kv43 * beta_act43 / f3Kv43
  OIKv43_to_CI3Kv43 = 4 * f3Kv43 * beta_act43 / f4Kv43
  C0Kv43_to_CI0Kv43 = beta_inact43
  C1Kv43_to_CI1Kv43 = f1Kv43 * beta_inact43
  C2Kv43_to_CI2Kv43 = f2Kv43 * beta_inact43
  C3Kv43_to_CI3Kv43 = f3Kv43 * beta_inact43
  OKv43_to_OIKv43 = f4Kv43 * beta_inact43
  CI0Kv43_to_C0Kv43 = alpha_inact43
  CI1Kv43_to_C1Kv43 = alpha_inact43 / b1Kv43
  CI2Kv43_to_C2Kv43 = alpha_inact43 / b2Kv43
  CI3Kv43_to_C3Kv43 = alpha_inact43 / b3Kv43
  OIKv43_to_OKv43 = alpha_inact43 / b4Kv43
  a1_C043 = (C0Kv43_to_C1Kv43 + C0Kv43_to_CI0Kv43) * C0Kv43
  a2_C043 = C1Kv43_to_C0Kv43 * C1Kv43 + CI0Kv43_to_C0Kv43 * CI0Kv43
  d(C0Kv43)/dtime = a2_C043 - a1_C043
  a1_C143 = (C1Kv43_to_C2Kv43 + C1Kv43_to_C0Kv43 + C1Kv43_to_CI1Kv43) * C1Kv43
  a2_C143 = C2Kv43_to_C1Kv43 * C2Kv43 + CI1Kv43_to_C1Kv43 * CI1Kv43 + C0Kv43_to_C1Kv43 * C0Kv43
  d(C1Kv43)/dtime = a2_C143 - a1_C143
  a1_C243 = (C2Kv43_to_C3Kv43 + C2Kv43_to_C1Kv43 + C2Kv43_to_CI2Kv43) * C2Kv43
  a2_C243 = C3Kv43_to_C2Kv43 * C3Kv43 + CI2Kv43_to_C2Kv43 * CI2Kv43 + C1Kv43_to_C2Kv43 * C1Kv43
  d(C2Kv43)/dtime = a2_C243 - a1_C243
  a1_C343 = (C3Kv43_to_OKv43 + C3Kv43_to_C2Kv43 + C3Kv43_to_CI3Kv43) * C3Kv43
  a2_C343 = OKv43_to_C3Kv43 * OKv43 + CI3Kv43_to_C3Kv43 * CI3Kv43 + C2Kv43_to_C3Kv43 * C2Kv43
  d(C3Kv43)/dtime = a2_C343 - a1_C343
  a1_O43 = (OKv43_to_C3Kv43 + OKv43_to_OIKv43) * OKv43
  a2_O43 = C3Kv43_to_OKv43 * C3Kv43 + OIKv43_to_OKv43 * OIKv43
  d(OKv43)/dtime = a2_O43 - a1_O43
  a1_I043 = (CI0Kv43_to_C0Kv43 + CI0Kv43_to_CI1Kv43) * CI0Kv43
  a2_I043 = C0Kv43_to_CI0Kv43 * C0Kv43 + CI1Kv43_to_CI0Kv43 * CI1Kv43
  d(CI0Kv43)/dtime = a2_I043 - a1_I043
  a1_I143 = (CI1Kv43_to_CI2Kv43 + CI1Kv43_to_C1Kv43 + CI1Kv43_to_CI0Kv43) * CI1Kv43
  a2_I143 = CI2Kv43_to_CI1Kv43 * CI2Kv43 + C1Kv43_to_CI1Kv43 * C1Kv43 + CI0Kv43_to_CI1Kv43 * CI0Kv43
  d(CI1Kv43)/dtime = a2_I143 - a1_I143
  a1_I243 = (CI2Kv43_to_CI3Kv43 + CI2Kv43_to_C2Kv43 + CI2Kv43_to_CI1Kv43) * CI2Kv43
  a2_I243 = CI3Kv43_to_CI2Kv43 * CI3Kv43 + C2Kv43_to_CI2Kv43 * C2Kv43 + CI1Kv43_to_CI2Kv43 * CI1Kv43
  d(CI2Kv43)/dtime = a2_I243 - a1_I243
  a1_I343 = (CI3Kv43_to_OIKv43 + CI3Kv43_to_C3Kv43 + CI3Kv43_to_CI2Kv43) * CI3Kv43
  a2_I343 = OIKv43_to_CI3Kv43 * OIKv43 + C3Kv43_to_CI3Kv43 * C3Kv43 + CI2Kv43_to_CI3Kv43 * CI2Kv43
  d(CI3Kv43)/dtime = a2_I343 - a1_I343
  a1_OI43 = (OIKv43_to_OKv43 + OIKv43_to_CI3Kv43) * OIKv43
  a2_OI43 = OKv43_to_OIKv43 * OKv43 + CI3Kv43_to_OIKv43 * CI3Kv43
  d(OIKv43)/dtime = a2_OI43 - a1_OI43
Component COMPUTE_DERIVATIVES_OF_Kv1_4_CHANNEL_STATES
  values: f1Kv14 = 0.524651, f2Kv14 = 17.5189, f3Kv14 = 938.588, f4Kv14 = 54749.2, b1Kv14 = 1.00948, b2Kv14 = 1.17101, b3Kv14 = 0.639028, b4Kv14 = 2.12035, alphaa0Kv14 = 1.84002 per ms, aaKv14 = 0.00768548 per mV, betaa0Kv14 = 0.0108175 per ms, baKv14 = 0.0779338 per mV, alphai0Kv14 = 0.00305768 per ms, betai0Kv14 = 2.44936e-06 per ms, C0Kv14 = 0.59771, C1Kv14 = 0.173099, C2Kv14 = 0.0188107, C3Kv14 = 0.00091607, OKv14 = 1.97554e-05, CI0Kv14 = 0.0353908, CI1Kv14 = 0.00542882, CI2Kv14 = 0.0228786, CI3Kv14 = 0.032338, OIKv14 = 0.113408
  alpha_act14 = alphaa0Kv14 * exp(aaKv14 * V)
  beta_act14 = betaa0Kv14 * exp((-baKv14) * V)
  alpha_inact14 = alphai0Kv14
  beta_inact14 = betai0Kv14
  C0Kv14_to_C1Kv14 = 4 * alpha_act14
  C1Kv14_to_C2Kv14 = 3 * alpha_act14
  C2Kv14_to_C3Kv14 = 2 * alpha_act14
  C3Kv14_to_OKv14 = alpha_act14
  CI0Kv14_to_CI1Kv14 = 4 * b1Kv14 * alpha_act14
  CI1Kv14_to_CI2Kv14 = 3 * b2Kv14 * alpha_act14 / b1Kv14
  CI2Kv14_to_CI3Kv14 = 2 * b3Kv14 * alpha_act14 / b2Kv14
  CI3Kv14_to_OIKv14 = b4Kv14 * alpha_act14 / b3Kv14
  C1Kv14_to_C0Kv14 = beta_act14
  C2Kv14_to_C1Kv14 = 2 * beta_act14
  C3Kv14_to_C2Kv14 = 3 * beta_act14
  OKv14_to_C3Kv14 = 4 * beta_act14
  CI1Kv14_to_CI0Kv14 = beta_act14 / f1Kv14
  CI2Kv14_to_CI1Kv14 = 2 * f1Kv14 * beta_act14 / f2Kv14
  CI3Kv14_to_CI2Kv14 = 3 * f2Kv14 * beta_act14 / f3Kv14
  OIKv14_to_CI3Kv14 = 4 * f3Kv14 * beta_act14 / f4Kv14
  C0Kv14_to_CI0Kv14 = beta_inact14
  C1Kv14_to_CI1Kv14 = f1Kv14 * beta_inact14
  C2Kv14_to_CI2Kv14 = f2Kv14 * beta_inact14
  C3Kv14_to_CI3Kv14 = f3Kv14 * beta_inact14
  OKv14_to_OIKv14 = f4Kv14 * beta_inact14
  CI0Kv14_to_C0Kv14 = alpha_inact14
  CI1Kv14_to_C1Kv14 = alpha_inact14 / b1Kv14
  CI2Kv14_to_C2Kv14 = alpha_inact14 / b2Kv14
  CI3Kv14_to_C3Kv14 = alpha_inact14 / b3Kv14
  OIKv14_to_OKv14 = alpha_inact14 / b4Kv14
  a1_C0 = (C0Kv14_to_C1Kv14 + C0Kv14_to_CI0Kv14) * C0Kv14
  a2_C0 = C1Kv14_to_C0Kv14 * C1Kv14 + CI0Kv14_to_C0Kv14 * CI0Kv14
  d(C0Kv14)/dtime = a2_C0 - a1_C0
  a1_C1 = (C1Kv14_to_C2Kv14 + C1Kv14_to_C0Kv14 + C1Kv14_to_CI1Kv14) * C1Kv14
  a2_C1 = C2Kv14_to_C1Kv14 * C2Kv14 + CI1Kv14_to_C1Kv14 * CI1Kv14 + C0Kv14_to_C1Kv14 * C0Kv14
  d(C1Kv14)/dtime = a2_C1 - a1_C1
  a1_C2 = (C2Kv14_to_C3Kv14 + C2Kv14_to_C1Kv14 + C2Kv14_to_CI2Kv14) * C2Kv14
  a2_C2 = C3Kv14_to_C2Kv14 * C3Kv14 + CI2Kv14_to_C2Kv14 * CI2Kv14 + C1Kv14_to_C2Kv14 * C1Kv14
  d(C2Kv14)/dtime = a2_C2 - a1_C2
  a1_C3 = (C3Kv14_to_OKv14 + C3Kv14_to_C2Kv14 + C3Kv14_to_CI3Kv14) * C3Kv14
  a2_C3 = OKv14_to_C3Kv14 * OKv14 + CI3Kv14_to_C3Kv14 * CI3Kv14 + C2Kv14_to_C3Kv14 * C2Kv14
  d(C3Kv14)/dtime = a2_C3 - a1_C3
  a1_O = (OKv14_to_C3Kv14 + OKv14_to_OIKv14) * OKv14
  a2_O = C3Kv14_to_OKv14 * C3Kv14 + OIKv14_to_OKv14 * OIKv14
  d(OKv14)/dtime = a2_O - a1_O
  a1_CI0 = (CI0Kv14_to_C0Kv14 + CI0Kv14_to_CI1Kv14) * CI0Kv14
  a2_CI0 = C0Kv14_to_CI0Kv14 * C0Kv14 + CI1Kv14_to_CI0Kv14 * CI1Kv14
  d(CI0Kv14)/dtime = a2_CI0 - a1_CI0
  a1_CI1 = (CI1Kv14_to_CI2Kv14 + CI1Kv14_to_C1Kv14 + CI1Kv14_to_CI0Kv14) * CI1Kv14
  a2_CI1 = CI2Kv14_to_CI1Kv14 * CI2Kv14 + C1Kv14_to_CI1Kv14 * C1Kv14 + CI0Kv14_to_CI1Kv14 * CI0Kv14
  d(CI1Kv14)/dtime = a2_CI1 - a1_CI1
  a1_CI2 = (CI2Kv14_to_CI3Kv14 + CI2Kv14_to_C2Kv14 + CI2Kv14_to_CI1Kv14) * CI2Kv14
  a2_CI2 = CI3Kv14_to_CI2Kv14 * CI3Kv14 + C2Kv14_to_CI2Kv14 * C2Kv14 + CI1Kv14_to_CI2Kv14 * CI1Kv14
  d(CI2Kv14)/dtime = a2_CI2 - a1_CI2
  a1_CI3 = (CI3Kv14_to_OIKv14 + CI3Kv14_to_C3Kv14 + CI3Kv14_to_CI2Kv14) * CI3Kv14
  a2_CI3 = OIKv14_to_CI3Kv14 * OIKv14 + C3Kv14_to_CI3Kv14 * C3Kv14 + CI2Kv14_to_CI3Kv14 * CI2Kv14
  d(CI3Kv14)/dtime = a2_CI3 - a1_CI3
  a1_OI = (OIKv14_to_OKv14 + OIKv14_to_CI3Kv14) * OIKv14
  a2_OI = OKv14_to_OIKv14 * OKv14 + CI3Kv14_to_OIKv14 * CI3Kv14
  d(OIKv14)/dtime = a2_OI - a1_OI
Component COMPUTE_REVERSAL_POTENTIALS
  ENa = RT_over_F * ln(Nao / Nai)
  EK = RT_over_F * ln(Ko / Ki)
  a1 = Ko + 0.01833 * Nao
  a2 = Ki + 0.01833 * Nai
  EKs = RT_over_F * ln(a1 / a2)
  ECa = 0.5 * RT_over_F * ln(Cao / Cai)
Component COMPUTE_INa_IKr_IKs_Ito1_IK1_INab_IKp
  values: GKr = 0.0186 mS per uF, GKs = 0.0035 mS per uF, GK1 = 0.125305 mS per uF, GNa = 56.32 mS per uF, GNab = 0.001 mS per uF, KvScale = 0.872, Kv43Frac = 0.889
  PKv14 = (1 - Kv43Frac) * KvScale * 4.2986e-07
  GKv43 = Kv43Frac * KvScale * 0.1
  INa = GNa * (na6 + na7) * (V - ENa)
  fKo = sqrt(Ko / 4)
  IKr = GKr * fKo * OHerg * (V - EK)
  IKs = GKs * (O1ks + O2ks) * (V - EK)
  IKv43 = GKv43 * OKv43 * (V - EK)
  VF_over_RT = V / RT_over_F
  VFsq_over_RT = 1000 * Faraday * VF_over_RT
  a1_K = Ki * exp(VF_over_RT) - Ko
  a2 = exp(VF_over_RT) - 1
  IKv14_K = PKv14 * OKv14 * VFsq_over_RT * a1_K / a2
  a1_Na = Nai * exp(VF_over_RT) - Nao
  IKv14_Na = 0.02 * PKv14 * OKv14 * VFsq_over_RT * a1_Na / a2
  IKv14 = IKv14_K + IKv14_Na
  Ito1 = IKv43 + IKv14
  K1_inf = 1 / (0.94 + exp(1.26 / RT_over_F * (V - EK)))
  IK1 = GK1 * sqrt(Ko / 1) * K1_inf * (V - EK)
  INab = GNab * (V - ENa)
Component COMPUTE_INaK_INaCa_ICab_IpCa
  values: kNaCa = 0.44 uA per uF, KmNa = 87.5 mM, KmCa = 1.38 mM, ksat = 0.2, eta = 0.35, INaKmax = 2.387 uA per uF, KmNai = 20 mM, KmKo = 1.5 mM, IpCamax = 0.05 uA per uF, KmpCa = 0.0005 mM, GCab = 7.684e-05 mS per uF
  ICab = GCab * (V - ECa)
  IpCa = IpCamax * Cai / (KmpCa + Cai)
  VF_over_RT = V / RT_over_F
  sigma = (exp(Nao / 67.3) - 1) / 7
  a1_Na = 1 + 0.1245 * exp((-0.1) * VF_over_RT)
  a2_Na = 0.0365 * sigma * exp((-1.33) * VF_over_RT)
  fNaK = 1 / (a1_Na + a2_Na)
  a1_K = Ko / (Ko + KmKo)
  a2_K = 1 + (KmNai / Nai)^1.5
  INaK = INaKmax * fNaK * a1_K / a2_K
  a1_ncx = exp(eta * VF_over_RT) * Nai^3 * Cao
  a2_ncx = exp((eta - 1) * VF_over_RT) * Nao^3 * Cai
  a3_ncx = 1 + ksat * exp((eta - 1) * VF_over_RT)
  a4_ncx = KmCa + Cao
  a5_ncx = (KmNa^3 + Nao^3) / 5000
  INaCa = kNaCa * (a1_ncx - a2_ncx) / (a4_ncx * a3_ncx * a5_ncx)
Component COMPUTE_ICa_ICaK
  values: ICahalf = -0.265 uA per uF, Pscale = 7
  PK = Pscale * 4.574e-07
  PCa = Pscale * 0.0002469
  VF_over_RT = V / RT_over_F
  VFsq_over_RT = 1000 * Faraday * VF_over_RT
  a1_Ca = 0.001 * exp(2 * VF_over_RT) - Cao * 0.341
  a2_Ca = exp(2 * VF_over_RT) - 1
  ICamax = PCa * 4 * VFsq_over_RT * a1_Ca / a2_Ca
  ICa = ICamax * yCa * Open
  Icabar = {0 if ICamax >= 0; otherwise ICamax}
  PKprime = PK / (1 + Icabar / ICahalf)
  a1_K = Ki * exp(VF_over_RT) - Ko
  a2_K = exp(VF_over_RT) - 1
  ICaK = PKprime * Open * yCa * VFsq_over_RT * a1_K / a2_K
Component INa
  values: na1 = 0.143758, na2 = 0.0417776, na3 = 0.0045529, na4 = 0.000220521, na5 = 4.00527e-06, na6 = 1.57443e-08, na7 = 2.85661e-09, na8 = 0.474995, na9 = 0.270721, na10 = 0.0578612, na11 = 0.00549629, na12 = 0.000195787, na13 = 0.000417679, TNa = 294.16 kelvin
  FoverRT = 1 / RT_over_F
  KToverH = 1.381e-23 * TNa / 6.626e-31
  RTNa = Rgas * TNa
  RTNaF = Rgas * TNa / Faraday
  Temp_Scale = 1.38862
  alpha1 = Temp_Scale * KToverH * exp((-114007) / RTNa + 224.114 / Rgas + 0.286374 * V / RTNaF)
  beta1 = Temp_Scale * KToverH * exp((-272470) / RTNa + 708.146 / Rgas + (-2.28528) * V / RTNaF)
  gamma1 = Temp_Scale * KToverH * exp((-196337) / RTNa + 529.952 / Rgas + 2.78085 * V / RTNaF)
  Delta1 = Temp_Scale * KToverH * exp((-133690) / RTNa + 229.205 / Rgas + (-1.55804) * V / RTNaF)
  On = Temp_Scale * KToverH * exp((-62123.1) / RTNa + 39.295 / Rgas + 0.288816 * V / RTNaF)
  Of = Temp_Scale * KToverH * exp((-97657.8) / RTNa + 1.51 / Rgas + 0.0684862 * V / RTNaF)
  GammaGamma = Temp_Scale * KToverH * exp(116431 / RTNa + (-578.317) / Rgas + 0.764126 * V / RTNaF)
  DeltaDelta = Temp_Scale * KToverH * exp((-55700.7) / RTNa + (-130.639) / Rgas + (-3.64982) * V / RTNaF)
  epsilon = Temp_Scale * KToverH * exp((-85800.4) / RTNa + 70.078 / Rgas)
  omega_na = Temp_Scale * KToverH * exp((-121955) / RTNa + 225.175 / Rgas)
  rho = Temp_Scale * KToverH * exp((-147814) / RTNa + 338.915 / Rgas + 2.136 * V / RTNaF)
  mu = Temp_Scale * KToverH * exp((-121322) / RTNa + 193.265 / Rgas + (-1.7429) * V / RTNaF)
  Cn = Temp_Scale * KToverH * exp((-287913) / RTNa + 786.217 / Rgas)
  Cf = Temp_Scale * KToverH * exp((-59565.2) / RTNa + 0.00711 / Rgas)
  parameter_a = 1.40043
  k12 = 4 * alpha1
  k23 = 3 * alpha1
  k34 = 2 * alpha1
  k45 = alpha1
  k56 = gamma1
  k67 = epsilon
  k89 = k12 * parameter_a
  k910 = k23 * parameter_a
  k1011 = k34 * parameter_a
  k1112 = k45 * parameter_a
  k1213 = GammaGamma
  k57 = rho
  k21 = beta1
  k32 = 2 * beta1
  k43 = 3 * beta1
  k54 = 4 * beta1
  k65 = Delta1
  k76 = omega_na
  k98 = k21 / parameter_a
  k109 = k32 / parameter_a
  k1110 = k43 / parameter_a
  k1211 = k54 / parameter_a
  k1312 = DeltaDelta
  k75 = mu
  k81 = Cf
  k92 = k81 / parameter_a
  k103 = k92 / parameter_a
  k114 = k103 / parameter_a
  k125 = k114 / parameter_a
  k136 = Of
  k18 = Cn
  k29 = k18 * parameter_a
  k310 = k29 * parameter_a
  k411 = k310 * parameter_a
  k512 = k411 * parameter_a
  k613 = On
  d(na1)/dtime = (-(k18 + k12)) * na1 + k21 * na2 + k81 * na8
  d(na2)/dtime = k12 * na1 - (k21 + k23 + k29) * na2 + k32 * na3 + k92 * na9
  d(na3)/dtime = k23 * na2 - (k32 + k34 + k310) * na3 + k43 * na4 + k103 * na10
  d(na4)/dtime = k34 * na3 - (k43 + k45 + k411) * na4 + k54 * na5 + k114 * na11
  d(na5)/dtime = k45 * na4 - (k54 + k56 + k57 + k512) * na5 + k65 * na6 + k75 * na7 + k125 * na12
  d(na6)/dtime = k56 * na5 - (k65 + k67 + k613) * na6 + k76 * na7 + k136 * na13
  d(na7)/dtime = k57 * na5 + k67 * na6 - (k75 + k76) * na7
  d(na8)/dtime = k18 * na1 - (k81 + k89) * na8 + k98 * na9
  d(na9)/dtime = k29 * na2 + k89 * na8 - (k98 + k92 + k910) * na9 + k109 * na10
  d(na10)/dtime = k310 * na3 + k910 * na9 - (k1011 + k103 + k109) * na10 + k1110 * na11
  d(na11)/dtime = k411 * na4 + k1011 * na10 - (k1110 + k114 + k1112) * na11 + k1211 * na12
  d(na12)/dtime = k512 * na5 + k1112 * na11 - (k1211 + k125 + k1213) * na12 + k1312 * na13
  d(na13)/dtime = k613 * na6 + k1213 * na12 - (k1312 + k136) * na13
Component IKr
  values: T_Const_HERG = 5.32, A0_HERG = 0.0171476 per ms, B0_HERG = 0.0330461 per mV, A1_HERG = 0.0396933 per ms, B1_HERG = -0.0430605 per mV, A2_HERG = 0.0205745 per ms, B2_HERG = 0.0261741 per mV, A3_HERG = 0.00134367 per ms, B3_HERG = -0.0269139 per mV, A4_HERG = 0.106663 per ms, B4_HERG = 0.00568909 per mV, A5_HERG = 0.00646394 per ms, B5_HERG = -0.0453664 per mV, A6_HERG = 8.03937e-05 per ms, B6_HERG = 6.98089e-07 per mV, C1Herg = 0.996697, C2Herg = 0.000434088, C3Herg = 7.6341e-05, OHerg = 9.51179e-06, IHerg = 1.53335e-06
  C2H_to_C3H = T_Const_HERG * 0.0260836
  C3H_to_C2H = T_Const_HERG * 0.14833
  C1H_to_C2H = T_Const_HERG * A0_HERG * exp(B0_HERG * V)
  C2H_to_C1H = T_Const_HERG * A1_HERG * exp(B1_HERG * V)
  C3H_to_OH = T_Const_HERG * A2_HERG * exp(B2_HERG * V)
  OH_to_C3H = T_Const_HERG * A3_HERG * exp(B3_HERG * V)
  OH_to_IH = T_Const_HERG * A4_HERG * exp(B4_HERG * V)
  IH_to_OH = T_Const_HERG * A5_HERG * exp(B5_HERG * V)
  C3H_to_IH = T_Const_HERG * A6_HERG * exp(B6_HERG * V)
  IH_to_C3H = OH_to_C3H * IH_to_OH * C3H_to_IH / (C3H_to_OH * OH_to_IH)
  d(C1Herg)/dtime = C2H_to_C1H * C2Herg - C1H_to_C2H * C1Herg
  a1_C2 = C1H_to_C2H * C1Herg + C3H_to_C2H * C3Herg
  a2_C2 = (C2H_to_C1H + C2H_to_C3H) * C2Herg
  d(C2Herg)/dtime = a1_C2 - a2_C2
  a1_C3 = C2H_to_C3H * C2Herg + OH_to_C3H * OHerg + IH_to_C3H * IHerg
  a2_C3 = (C3H_to_IH + C3H_to_OH + C3H_to_C2H) * C3Herg
  d(C3Herg)/dtime = a1_C3 - a2_C3
  a1_O = C3H_to_OH * C3Herg + IH_to_OH * IHerg
  a2_O = (OH_to_C3H + OH_to_IH) * OHerg
  d(OHerg)/dtime = a1_O - a2_O
  a1_I = C3H_to_IH * C3Herg + OH_to_IH * OHerg
  a2_I = (IH_to_C3H + IH_to_OH) * IHerg
  d(IHerg)/dtime = a1_I - a2_I
Component IKs
  values: C0ks = 0.964561, C1ks = 0.0354261, O1ks = 2.49171e-07, O2ks = 1.29855e-05
  C0ks_C1ks = 0.00795601
  C1ks_O1ks = 0.0396672
  O1ks_O2ks = 0.00767254 * exp(0.0866295 * V)
  O1ks_C1ks = 0.00700807 * exp((-0.149998) * V)
  O2ks_O1ks = 0.00379738 * exp((-0.0142567) * V)
  C1ks_C0ks = 0.216256 * exp((-1.88912e-05) * V)
  d(C0ks)/dtime = (-C0ks_C1ks) * C0ks + C1ks_C0ks * C1ks
  d(C1ks)/dtime = C0ks_C1ks * C0ks - (C1ks_C0ks + C1ks_O1ks) * C1ks + O1ks_C1ks * O1ks
  d(O1ks)/dtime = C1ks_O1ks * C1ks - (O1ks_C1ks + O1ks_O2ks) * O1ks + O2ks_O1ks * O2ks
  d(O2ks)/dtime = O1ks_O2ks * O1ks - O2ks_O1ks * O2ks

This is A computational model of the human left-ventricular epicardial myocyte (CellML model, repository cadimjf/AutomaticGenerationOpenMPCode).

Publication: PMID 15345532

This CellML model runs in OpenCell and COR to reproduce the published results. The units have been checked and they are consistent.
ABSTRACT: A computational model of the human left-ventricular epicardial myocyte is presented. Models of each of the major ionic currents present in these cells are formulated and validated using experimental data obtained from studies of recombinant human ion channels and/or whole-cell recording from single myocytes isolated from human left-ventricular subepicardium. Continuous-time Markov chain models for the gating of the fast Na(+) current, transient outward current, rapid component of the delayed rectifier current, and the L-type calcium current are modified to represent human data at physiological temperature. A new model for the gating of the slow component of the delayed rectifier current is formulated and validated against experimental data. Properties of calcium handling and exchanger currents are altered to appropriately represent the dynamics of intracellular ion concentrations. The model is able to both reproduce and predict a wide range of behaviors observed experimentally including action potential morphology, ionic currents, intracellular calcium transients, frequency dependence of action-potential duration, Ca(2+)-frequency relations, and extrasystolic restitution/post-extrasystolic potentiation. The model therefore serves as a useful tool for investigating mechanisms of arrhythmia and consequences of drug-channel interactions in the human left-ventricular myocyte.
The original paper reference is cited below:
A computational model of the human left-ventricular epicardial myocyte, Vivek Iyer, Reza Mazhari and Raimond L. Winslow, 2004, Biophysical Journal, 87, 1507-1525. PubMed ID: 15345532